Pathway figure: FGF16 signaling pathways via FGFR1c
Paper: Fibroblast growth factor 16: Molecular mechanisms, signalling crosstalk, and emerging roles in cardiac biology and metabolic regulation. Xiaodan Hui, et al. Pharmacol Res. 2025 Aug;218(NA). PMC12392149, F4
Automatic matches of the figure's words to Homo sapiens gene names (unchecked): FGF2, CCNF, FGF16, FGFR1

Caption: Under pathological conditions, FGF16 protects the heart against acute doxorubicin-induced cardiac dysfunction via FGFR1-mediated activation of PKC and mitigates diabetes-induced cardiac apoptosis, fibrosis, and inflammation through FGFR1-dependent phosphorylation of the PI3K/AKT/GSK-3β pathway. Conversely, under physiological conditions, FGF16 competes with FGF2 for binding to FGFR1c in neonatal cardiomyocytes, thereby inhibiting downstream activation of the ERK and PKC-α/ε signaling pathways. This interference reduces the expression of cell-cycle proteins such as Cyclin F and Ki67, ultimately suppressing FGF2-induced cardiomyocyte proliferation. Moreover, under pathological conditions, this competitive inhibition of FGFR1c by FGF16 also counteracts FGF2-induced cardiomyocyte hypertrophy and cardiac fibroblast activation by downregulating TGF-β1 signaling. In addition, FGF16 secreted by cardiomyocytes modulates fibroblast activity, attenuating their pathological activation and fibrotic responses, thereby contributing to the overall regulation of cardiac remodeling. Abbreviations: PI3K: Phosphoinositide 3-kinase; Akt: Protein kinase B; PKC: Protein kinase C; ERK: Extracellular signal-regulated kinase
